Myristoyllipoteichoic acid (n=24), linked, unsubstituted (cpd15747) in ModelSEED biochemistry

formula C115H224O135P24, charge -24, mass 4508.0

Formed in:
- 24 CDPglycerol + Diglucosyl-1,2 dimyristoylglycerol <=> 24 CMP + 24 H+ + Myristoyllipoteichoic acid (n=24), linked, unsubstituted (rxn10290, EC 2.7.8.12)
Consumed in:
- 0.004866 Palmitoyllipoteichoic acid (n=24), linked, unsubstituted + 0.001122 Myristoyllipoteichoic acid (n=24), linked, unsubstituted + 0.001761 Stearoyllipoteichoic acid (n=24), linked, unsubstituted + 0.003687 Isoheptadecanoyllipoteichoic acid (n=24), linked, unsubstituted + 0.008667 Anteisoheptadecanoyllipoteichoic acid (n=24), linked, unsubstituted + 0.0005365 Isotetradecanoyllipoteichoic acid (n=24), linked, unsubstituted + 0.009356 Isopentadecanoyllipoteichoic acid (n=24), linked, unsubstituted + 0.01585 Anteisopentadecanoyllipoteichoic acid (n=24), linked, unsubstituted + 0.002264 Isohexadecanoyllipoteichoic acid (n=24), linked, unsubstituted + 0.002269 Palmitoyllipoteichoic acid (n=24), linked, glucose substituted + 0.0005201 Myristoyllipoteichoic acid (n=24), linked, glucose substituted + 0.0008257 Stearoyllipoteichoic acid (n=24), linked, glucose substituted + 0.001724 Isoheptadecanoyllipoteichoic acid (n=24), linked, glucose substituted + 0.004053 Anteisoheptadecanoyllipoteichoic acid (n=24), linked, glucose substituted + 0.0002488 Isotetradecanoyllipoteichoic acid (n=24), linked, glucose substituted + 0.00435 Isopentadecanoyllipoteichoic acid (n=24), linked, glucose substituted + 0.00737 Anteisopentadecanoyllipoteichoic acid (n=24), linked, glucose substituted + 0.001056 Isohexadecanoyllipoteichoic acid (n=24), linked, glucose substituted + 0.002032 Palmitoyllipoteichoic acid (n=24), linked, N-acetyl-D-glucosamine + 0.0004655 Myristoyllipoteichoic acid (n=24), linked, N-acetyl-D-glucosamine + 0.0007401 Stearoyllipoteichoic acid (n=24), linked, N-acetyl-D-glucosamine + 0.001545 Isoheptadecanoyllipoteichoic acid (n=24), linked, N-acetyl-D-glucosamine + 0.003631 Anteisoheptadecanoyllipoteichoic acid (n=24), linked, N-acetyl-D-glucosamine + 0.0002227 Isotetradecanoyllipoteichoic acid (n=24), linked, N-acetyl-D-glucosamine + 0.003895 Isopentadecanoyllipoteichoic acid (n=24), linked, N-acetyl-D-glucosamine + 0.006599 Anteisopentadecanoyllipoteichoic acid (n=24), linked, N-acetyl-D-glucosamine + 0.0009457 Isohexadecanoyllipoteichoic acid (n=24), linked, N-acetyl-D-glucosamine + 0.006441 Palmitoyllipoteichoic acid (n=24), linked, D-alanine substituted + 0.00148 Myristoyllipoteichoic acid (n=24), linked, D-alanine substituted + 0.002339 Stearoyllipoteichoic acid (n=24), linked, D-alanine substituted + 0.004889 Isoheptadecanoyllipoteichoic acid (n=24), linked, D-alanine substituted + 0.01149 Anteisoheptadecanoyllipoteichoic acid (n=24), linked, D-alanine substituted + 0.0007078 Isotetradecanoyllipoteichoic acid (n=24), linked, D-alanine substituted + 0.01236 Isopentadecanoyllipoteichoic acid (n=24), linked, D-alanine substituted + 0.02094 Anteisopentadecanoyllipoteichoic acid (n=24), linked, D-alanine substituted + 0.002997 Isohexadecanoyllipoteichoic acid (n=24), linked, D-alanine substituted <=> Lipoteichoic acid content (rxn10200)
- 24 UDP-glucose + Myristoyllipoteichoic acid (n=24), linked, unsubstituted <=> 24 UDP + 24 H+ + Myristoyllipoteichoic acid (n=24), linked, glucose substituted (rxn10299, EC 2.4.1.52)
- 24 UDP-N-acetylglucosamine + Myristoyllipoteichoic acid (n=24), linked, unsubstituted <=> 24 UDP + 24 H+ + Myristoyllipoteichoic acid (n=24), linked, N-acetyl-D-glucosamine (rxn10308, EC 2.7.8.-)
- 24 ATP + 24 D-Alanine + Myristoyllipoteichoic acid (n=24), linked, unsubstituted <=> 24 PPi + 24 AMP + 26 H+ + Myristoyllipoteichoic acid (n=24), linked, D-alanine substituted (rxn10317)
- 7.3e-05 Palmitoyllipoteichoic acid (n=24), linked, unsubstituted + 7.39e-05 Myristoyllipoteichoic acid (n=24), linked, unsubstituted + 7.22e-05 Stearoyllipoteichoic acid (n=24), linked, unsubstituted <=> Unbranched, unsubstituted lipoteichoic acid (rxn12471)